Glycerol degradation via glycerol kinase pathway in Actinobacillus pleuropneumoniae serotype 7 (strain AP76)

Class: Polyol metabolism

Sub-pathway: glycerone phosphate from sn-glycerol 3-phosphate (anaerobic route)
Step 1 of 1: Anaerobic glycerol-3-phosphate dehydrogenase subunit B, gene glpB (APP7_0404), UniProt B3H0P4, EC 1.1.5.3
  a quinone + sn-glycerol 3-phosphate = dihydroxyacetone phosphate + a quinol [RHEA:18977]
  Cofactors: FMN
  Function: Conversion of glycerol 3-phosphate to dihydroxyacetone. Uses fumarate or nitrate as electron acceptor.
  Evidence for the pathway: by sequence model
